protein UXT
KEGG ortholog K26537
Symbol: UXT

Functional classification:
  KEGG Orthology (KO) > Brite Hierarchies > Protein families: genetic information processing > Chromosome and associated proteins
  KEGG Orthology (KO) > Brite Hierarchies > Protein families: genetic information processing > Mitochondrial biogenesis
  Chromosome and associated proteins > Eukaryotic type > Histone modification proteins > Other histone modification proteins
  Mitochondrial biogenesis > Mitochondrial quality control factors > Regulator of mitochondrial biogenesis > Other regulator of mitochondrial biogenesis

Genes in model organisms:
  Homo sapiens (human): UXT
  Mus musculus (house mouse): Uxt
  Drosophila melanogaster (fruit fly): Uxt
  Caenorhabditis elegans (nematode): F35H10.6
  Arabidopsis thaliana (thale cress): AT1G26660
  Rattus norvegicus (rat): Uxt
  Danio rerio (zebrafish): uxt
  Oryza sativa japonica (Japanese rice): 4343790

References:
  McGilvray R et al. UXT interacts with the transcriptional repressor protein EVI1 and suppresses cell transformation. FEBS J 274:3960-71 (2007) doi:10.1111/j.1742-4658.2007.05928.x
